JAK2 (Homo sapiens): relations recorded in PhosphoSitePlus

JAK2 changes the state of GAB2 [PMID 1374684, 1381348, 2466336, 2833705, 7543144, 7624799 and 126 more]; GRB2 [PMID 1374684, 1381348, 2466336, 2833705, 7543144, 7624799 and 145 more]; MAPK1 [PMID 1330321, 1883394, 7651428, 7898932, 7992057, 8125934 and 918 more]; MAPK3 [PMID 1330321, 1835084, 1883394, 7535768, 7651428, 7687743 and 1053 more]; STAT1 [PMID 1281555, 7510216, 7512451, 7514165, 7521688, 7537214 and 187 more]; STAT3 [PMID 7510216, 7512451, 7521688, 7574495, 7722452, 8140422 and 466 more]; STAT5A [PMID 7521688, 7537213, 7608147, 7720707, 7744007, 8197455 and 182 more].
JAK2 controls phosphorylation of ARHGEF1 [PMID 20098430]; BECN1 [PMID 34131122]; BRD4 [PMID 34290255]; CCR2 [PMID 9670957]; CHEK2 [PMID 35851582]; EZH2 [PMID 24469040]; GAB2 [PMID 15170389, 17360941, 18644434, 19651622, 21722762, 22508938 and 5 more]; GRB2 [PMID 11726515, 18180459, 19273609, 22327338, 25159151, 25884760 and 1 more]; GTF2I [PMID 9837922, 11313464, 11373296, 11934902, 15664986, 16314517 and 4 more]; H3C1 [PMID 19783980, 21156283, 21253578, 23312004, 25553095, 26175159 and 3 more]; H3C10 [PMID 19783980, 21156283, 21253578, 23312004, 25553095, 26175159 and 3 more]; H3C11 [PMID 19783980, 21156283, 21253578, 23312004, 25553095, 26175159 and 3 more]; H3C12 [PMID 19783980, 21156283, 21253578, 23312004, 25553095, 26175159 and 3 more]; H3C2 [PMID 19783980, 21156283, 21253578, 23312004, 25553095, 26175159 and 3 more]; H3C3 [PMID 19783980, 21156283, 21253578, 23312004, 25553095, 26175159 and 3 more]; H3C4 [PMID 19783980, 21156283, 21253578, 23312004, 25553095, 26175159 and 3 more]; H3C6 [PMID 19783980, 21156283, 21253578, 23312004, 25553095, 26175159 and 3 more]; H3C7 [PMID 19783980, 21156283, 21253578, 23312004, 25553095, 26175159 and 3 more]; H3C8 [PMID 19783980, 21156283, 21253578, 23312004, 25553095, 26175159 and 3 more]; KDM3A [PMID 30377265]; MAP3K5 [PMID 19287004]; MAPK1 [PMID 7651428, 8155326, 9124279, 9446616, 9482941, 9677429 and 828 more]; MAPK3 [PMID 1835084, 7535768, 7651428, 7687743, 8155326, 8444886 and 958 more]; PAK1 [PMID 17726028, 20736484, 21566085, 21719533, 23340249, 25125660 and 4 more]; PBK [PMID 18180459, 20736484, 22461510, 23874979, 25159151, 27016416 and 4 more].
JAK2 controls phosphorylation of PDHA1 [PMID 16497976, 17360941, 18083107, 18180459, 18220336, 19276368 and 22 more]; PDK1 [PMID 22195962, 26942675]; PPDPF [PMID 37477088]; PRLR [PMID 8188682, 9202403, 9212064, 15082796, 15541651, 16278670 and 2 more]; PRMT5 [PMID 20197548, 20472827, 20541703, 21316606]; SOCS3 [PMID 12783885, 15173187, 16352613, 20736484]; STAP2 [PMID 12540842, 19393627, 20736484, 22617229, 27251275, 35725273]; STAT1 [PMID 1281555, 7514165, 7537214, 7690989, 8156998, 8164674 and 158 more]; STAT3 [PMID 7722452, 8626374, 8631962, 8782827, 9038232, 9153303 and 435 more]; STAT5A [PMID 7537213, 7720707, 8671609, 8977232, 9153303, 9389692 and 147 more]; TET2 [PMID 30944118].
JAK2 has its phosphorylation controlled by PRKCA [PMID 27368100].